CellML model: Model Structure

Abstract: This paper gives the 2006 self-consistent set of values of the basic constants and conversion factors of physics and chemistry recommended by the Committee on Data for Science and Technology (CODATA) for international use. Further, it describes in detail the adjustment of the values of the constants, including the selection of the final set of input data based on the results of least-squares analyses. The 2006 adjustment takes into account the data considered in the 2002 adjustment as well as the data that became available between 31 December 2002, the closing date of that adjustment, and 31 December 2006, the closing date of the new adjustment. The new data have led to a significant reduction in the uncertainties of many recommended values. The 2006 set replaces the previously recommended 2002 CODATA set and may also be found on the World Wide Web at physics.nist.gov/constants.
The complete original reference is cited below:
CODATA Recommended Values of the Fundamental Physical Constants: 2006, Peter J. Mohr, Barry N. Taylor, and David B. Newell, 2008, National Institute of Standards and Technology .

Component codata_2006_electromagnetic
  values: elementary_charge = 1.60218e-19 coulomb, magnetic_flux_quantum = 2.06783e-15 weber, conductance_quantum = 7.74809e-05 siemens, inverse_of_conductance_quantum = 12906.4 ohm, Josephson_constant = 4.83598e+14 hertz per volt, von_Klitzing_constant = 25812.8 ohm, Bohr_magneton = 9.27401e-24 joule per tesla, nuclear_magneton = 5.05078e-27 joule per tesla
Component codata_2006_universal
  values: speed_of_light_in_vacuum = 2.99792e+08 metre per second, magnetic_constant = 1.25664e-06 newton per square ampere, electric_constant = 8.85419e-12 farad per metre, characteristic_impedance_of_vacuum = 376.73 ohm, Newtonian_constant_of_gravitation = 6.67428e-11 cubic metre per kilogram per square second, Planck_constant = 6.62607e-34 joule second, Planck_constant_over_2_pi = 1.05457e-34 joule second, Planck_mass = 6.62607e-34 kilogram, Planck_temperature = 1.41678e+32 kelvin, Planck_length = 1.61625e-35 metre, Planck_time = 5.39124e-44 second
Component codata_2006_atomic_and_nuclear
  values: fine_structure_constant = 0.00729735, inverse_fine_structure_constant = 137.036, Rydberg_constant = 1.09737e+07 per metre, Bohr_radius = 5.29177e-11 metre, Hartree_energy = 4.35974e-18 joule, quantum_of_circulation = 0.000363695 square metre per second, Fermi_coupling_constant = 1.6637e-05 per square gigaelectronvolt, weak_mixing_angle = 0.22255, electron_mass = 9.10938e-31 kilogram, electron_muon_mass_ratio = 0.00483633, electron_tau_mass_ratio = 0.000287564, electron_proton_mass_ratio = 0.000544617, electron_neutron_mass_ratio = 0.000543867, electron_deuteron_mass_ratio = 0.000272444, electron_alpha_particle_mass_ratio = 0.000137093, electron_charge_to_mass_quotient = -1.75882e+11 coulomb per kilogram, electron_molar_mass = 5.4858e-07 kilogram per mole, Compton_wavelength = 2.42631e-12 metre, classic_electron_radius = 2.42631e-12 metre, Thomson_cross_section = 6.65246e-29 square metre, electron_magnetic_moment = -9.28476e-24 joule per tesla, electron_magnetic_moment_to_Bohr_magneton_ratio = -1.00116, electron_magnetic_moment_to_nuclear_magneton_ratio = -1838.28, electron_magnetic_moment_anomaly = 0.00115965, electron_g_factor = -2.00232, electron_muon_magnetic_moment_ratio = 206.767, electron_proton_magnetic_moment_ratio = -658.211, electron_to_shielded_proton_magnetic_moment_ratio = -658.228, electron_neutron_magnetic_moment_ratio = 960.92, electron_deuteron_magnetic_moment_ratio = -2143.92, electron_to_shielded_helion_magnetic_moment_ratio = 864.058, electron_gyromagnetic_ratio = 1.76086e+11 per second per tesla, muon_mass = 1.88353e-28 kilogram, muon_electron_mass_ratio = 206.768, muon_tau_mass_ratio = 0.0594592, muon_proton_mass_ratio = 0.11261, muon_neutron_mass_ratio = 0.112455, muon_molar_mass = 0.000113429 kilogram per mole, muon_Compton_wavelength = 1.17344e-14 metre, muon_magnetic_moment = -4.49045e-26 joule per tesla, muon_magnetic_moment_to_Bohr_magneton_ratio = -0.00484197, muon_magnetic_moment_to_nuclear_magneton_ratio = -8.8906, muon_magnetic_moment_anomaly = 0.00116592, muon_g_factor = -2.00233, muon_proton_magnetic_moment_ratio = -3.18335, tau_mass = 3.16777e-27 kilogram, tau_electron_mass_ratio = 3477.48, tau_muon_mass_ratio = 16.8183, tau_proton_mass_ratio = 1.8939, tau_neutron_mass_ratio = 1.89129, tau_molar_mass = 0.00190768 kilogram per mole, tau_Compton_wavelength = 6.9772e-16 metre, proton_mass = 1.67262e-27 kilogram, proton_electron_mass_ratio = 1836.15, proton_muon_mass_ratio = 8.88024, proton_tau_mass_ratio = 0.528012, proton_neutron_mass_ratio = 0.998623, proton_charge_to_mass_quotient = 9.57883e+07 coulomb per kilogram, proton_molar_mass = 0.00100728 kilogram per mole, proton_Compton_wavelength = 1.32141e-15 metre, proton_rms_electron_radius = 8.768e-16 metre, proton_magnetic_moment = 1.41061e-26 joule per tesla, proton_magnetic_moment_to_Bohr_magneton_ratio = 0.00152103, proton_magnetic_moment_to_nuclear_magneton_ratio = 2.79285, proton_g_factor = 5.58569, proton_neutron_magnetic_moment_ratio = -1.4599, shielded_proton_magnetic_moment = 1.41057e-26 joule per tesla, shielded_proton_magnetic_moment_to_Bohr_magneton_ratio = 0.00152099, shielded_proton_magnetic_moment_to_nuclear_magneton_ratio = 2.79278, proton_magnetic_shielding_correction = 2.5694e-05, proton_gyromagnetic_ratio = 2.67522e+08 per second per tesla, shielded_proton_gyromagnetic_ratio = 2.67515e+08 per second per tesla, neutron_mass = 1.67493e-27 kilogram, neutron_electron_mass_ratio = 1838.68, neutron_muon_mass_ratio = 8.89248, neutron_tau_mass_ratio = 0.52874, neutron_proton_mass_ratio = 1.00138, neutron_molar_mass = 0.00100866 kilogram per mole, neutron_Compton_wavelength = 1.31959e-15 metre, neutron_magnetic_moment = -9.66236e-27 joule per tesla, neutron_magnetic_moment_to_Bohr_magneton_ratio = -0.00104188, neutron_magnetic_moment_to_nuclear_magneton_ratio = -1.91304, neutron_g_factor = -3.82609, neutron_electron_magnetic_moment_ratio = 0.00104067, neutron_proton_magnetic_moment_ratio = -0.684979, neutron_to_shielded_proton_magnetic_moment_ratio = -0.684997, neutron_gyromagnetic_ratio = 1.83247e+08 per second per tesla, deuteron_mass = 3.34358e-27 kilogram, deuteron_electron_mass_ratio = 3670.48, deuteron_proton_mass_ratio = 1.99901, deuteron_molar_mass = 0.00201355 kilogram per mole, deuteron_rms_charge_radius = 2.1402e-15 metre, deuteron_magnetic_moment = 4.33073e-27 joule per tesla, deuteron_magnetic_moment_to_Bohr_magneton_ratio = -0.000466975, deuteron_magnetic_moment_to_nuclear_magneton_ratio = 0.857438, deuteron_g_factor = 0.857438, deuteron_electron_magnetic_moment_ratio = -0.000466435, deuteron_proton_magnetic_moment_ratio = 0.307012, deuteron_neutron_magnetic_moment_ratio = -0.448207, triton_mass = 5.00736e-27 kilogram, triton_electron_mass_ratio = 5496.92, triton_proton_mass_ratio = 2.99372, triton_molar_mass = 0.0030155 kilogram per mole, triton_magnetic_moment = 1.50461e-26 joule per tesla, triton_magnetic_moment_to_Bohr_magneton_ratio = 0.00162239, triton_magnetic_moment_to_nuclear_magneton_ratio = 2.97896, triton_g_factor = 5.95792, triton_electron_magnetic_moment_ratio = -0.00162051, triton_proton_magnetic_moment_ratio = 1.06664, triton_neutron_magnetic_moment_ratio = -1.55719, helion_mass = 5.00641e-27 kilogram, helion_electron_mass_ratio = 5495.89, helion_proton_mass_ratio = 2.99315, helion_molar_mass = 0.00301493 kilogram per mole, shielded_helion_magnetic_moment = -1.07455e-26 joule per tesla, shielded_helion_magnetic_moment_to_Bohr_magneton_ratio = -0.00115867, shielded_helion_magnetic_moment_to_nuclear_magneton_ratio = -2.1275, shielded_helion_to_proton_magnetic_moment_ratio = -0.761767, shielded_helion_to_shielded_proton_magnetic_moment_ratio = -0.761786, shielded_helion_gyromagnetic_ratio = 2.03789e+08 per second per tesla, alpha_particle_mass = 6.64466e-27 kilogram, alpha_particle_to_electron_mass_ratio = 7294.3, alpha_particle_to_proton_mass_ratio = 3.9726, alpha_particle_molar_mass = 0.00400151 kilogram per mole
Component codata_2006_physicochemical
  values: Avogadro_constant = 6.02214e+23 per mole, atomic_mass_constant = 1.66054e-27 kilogram, Faraday_constant = 96485.3 coulomb per mole, molar_Planck_constant = 3.99031e-10 joule second per mole, molar_gas_constant = 8.31447 joule per mole per kelvin, Boltzmann_constant = 1.38065e-23 joule per kelvin, molar_volume_of_ideal_gas = 0.022414 cubic metre per mole, Sackur_Tetrode_constant = -1.16487, Stefan_Boltzmann_constant = 5.6704e-08 watt per square meter per quartic kelvin, first_radiation_constant = 3.74177e-16 watt per square metre, first_radiation_constant_for_spectral_radiance = 1.19104e-16 watt per square metre per steradian, second_radiation_constant = 0.0143878 metre kelvin, Wien_displacement_law_constant = 0.00289777 metre kelvin